ABCA3 (Homo sapiens): relations recorded in Comparative Toxicogenomics Database
Gene-to-gene relations here were derived automatically, often by joining two papers through a shared chemical. They need not mean that one gene acts on the other.

ABCA3 has its expression controlled by ESR2 [PMID 20404318]; TGFB1 [PMID 30165855].
ABCA3 has its state changed by AQP7 [PMID 11972053, 32406909]; AQP9 [PMID 11972053, 19341753, 32406909]; AS3MT [PMID 28537708, 32406909]; CTSL [PMID 23968587, 32406909]; GSTO1 [PMID 16930657, 32406909]; PNP [PMID 12928150, 19248796, 32406909]; SLCO1B1 [PMID 16479312, 32406909].
ABCA3 is affected by 17beta-estradiol [PMID 14699072, 15345050, 20404318, 30165855, 31614463]; 2-methylcholine [PMID 21179406]; Arsenic [PMID 25304211]; Arsenic Trioxide [PMID 20458559]; CGP 52608 [PMID 28238834]; Copper [PMID 24690739]; Didecyldimethylammonium [PMID 32763356]; Docetaxel [PMID 19944135]; N(alpha)-methyl-L-tryptophan [PMID 31054353]; aflatoxin B1 [PMID 27153756, 30157460]; arsenite(3-) [PMID 32406909]; benzo[a]pyrene [PMID 22316170, 30157460]; benzo[e]pyrene [PMID 30157460]; bisphenol A [PMID 31601247]; calcitriol [PMID 26485663]; cyclosporin A [PMID 22147139]; disulfiram [PMID 24690739]; doxorubicin [PMID 16928819]; ethylparaben [PMID 37690743]; hydrogen peroxide [PMID 21179406]; indometacin [PMID 18360721]; lead(0) [PMID 28903495]; methapyrilene [PMID 30157460]; methotrexate [PMID 16928819]; nickel atom [PMID 24768652, 25583101].
ABCA3 is affected by paracetamol [PMID 29067470, 33387578]; sunitinib [PMID 31533062]; temozolomide [PMID 31758290]; triclosan [PMID 30510588]; valproic acid [PMID 21427059, 23179753, 25979313]; vincaleukoblastine [PMID 16928819]; zidovudine [PMID 24292225].
ABCA3 is in a complex with G3BP1; RORA.